Reaction class: C6a-C7x:O6a+*-*+O7x:C8y+O6a-C8y+O6a; O1a-O7x:*-C7x:C1b-C1x
KEGG reaction class RC00826 (atom-type changes at the reaction centre, the different atoms and the matched atoms)

Substrate-product pairs
- 4-Pyridoxate / 4-Pyridoxolactone
- 3-Hydroxy-4-hydroxymethyl-2-methylpyridine-5-carboxylate / 5-Pyridoxolactone

Reactions
- 4-Pyridoxolactone + H2O <=> 4-Pyridoxate (R02992)
- 3-Hydroxy-4-hydroxymethyl-2-methylpyridine-5-carboxylate <=> 5-Pyridoxolactone + H2O (R04593)

Pathways
- Vitamin B6 metabolism (rn00750)
- Microbial metabolism in diverse environments (rn01120)

Orthologs
- 4-pyridoxolactonase [EC:3.1.1.27] (K18610)
